3alpha,7alpha,12alpha-trihydroxy-24-oxo-5beta-cholestan-26-oyl-CoA(4-) (Homo sapiens): relations recorded in HumanCyc
Pathway Commons derived these pairs by rule from the database's reactions. Any PMIDs belong to those reactions, and may not test the pair.

3alpha,7alpha,12alpha-trihydroxy-24-oxo-5beta-cholestan-26-oyl-CoA(4-) is produced from (24R,25R)-3alpha,7alpha,12alpha,24-tetrahydroxy-5beta-cholestan-26-oyl-CoA(4-); choloyl-CoA(4-); propionyl-CoA(4-).